# PNT1 regulon (part 1 of 3)

Organism: Rhodotorula toruloides NP11
Source: YEASTRACT+
Targets: 2861 genes: 0 with DNA binding evidence, 2861 with expression evidence, 0 with both
Sign: positive means that the factor raises the gene's expression

MS-GF – Overexpression WT vs WT (indirect evidence; PMID 37537586). Strain IFO 0880. Condition: 40 g/L xylose, mid log phase (30 h). Transcription factor gene overexpression. Genes positively regulated (733):
RHTO_00003, RHTO_00004, RHTO_00033, RHTO_00049, RHTO_00071, RHTO_00108, RHTO_00109, RHTO_00116, RHTO_00125, RHTO_00126, RHTO_00136, RHTO_00216, RHTO_00230, RHTO_00234, RHTO_00242, RHTO_00276, RHTO_00278, RHTO_00279, RHTO_00280, RHTO_00287, RHTO_00336, RHTO_00344, RHTO_00354, RHTO_00370, RHTO_00371,
RHTO_00389, RHTO_00392, RHTO_00410, RHTO_00443, RHTO_00461, RHTO_00464, RHTO_00469, RHTO_00483, RHTO_00490, RHTO_00528, RHTO_00535, RHTO_02671, RHTO_02743, RHTO_02744, RHTO_02757, RHTO_02759, RHTO_02798, RHTO_02807, RHTO_02823, RHTO_02828, RHTO_02842, RHTO_02924, RHTO_02934, RHTO_03027, RHTO_03054,
RHTO_03068, RHTO_03070, RHTO_03103, RHTO_03109, RHTO_03113, RHTO_03117, RHTO_03125, RHTO_03177, RHTO_03200, RHTO_03219, RHTO_03220, RHTO_03256, RHTO_03298, RHTO_04566, RHTO_04570, RHTO_04575, RHTO_04592, RHTO_04593, RHTO_04611, RHTO_04624, RHTO_04627, RHTO_04647, RHTO_04700, RHTO_04709, RHTO_04721,
RHTO_04740, RHTO_04741, RHTO_04769, RHTO_04801, RHTO_04810, RHTO_04815, RHTO_04816, RHTO_04839, RHTO_04872, RHTO_04874, RHTO_04890, RHTO_04891, RHTO_04904, RHTO_04911, RHTO_04912, RHTO_04917, RHTO_04926, RHTO_04970, RHTO_04984, RHTO_05012, RHTO_05017, RHTO_05036, RHTO_05102, RHTO_05103, RHTO_05117,
RHTO_05119, RHTO_06005, RHTO_06007, RHTO_06009, RHTO_06027, RHTO_06064, RHTO_06137, RHTO_06166, RHTO_06184, RHTO_06186, RHTO_06190, RHTO_06199, RHTO_06228, RHTO_06249, RHTO_06254, RHTO_06276, RHTO_06277, RHTO_06285, RHTO_06297, RHTO_06300, RHTO_06306, RHTO_06309, RHTO_06326, RHTO_06342, RHTO_06343,
RHTO_06380, RHTO_06717, RHTO_06720, RHTO_06723, RHTO_06748, RHTO_06749, RHTO_06754, RHTO_06769, RHTO_06775, RHTO_06809, RHTO_06811, RHTO_06815, RHTO_06854, RHTO_06867, RHTO_06882, RHTO_06951, RHTO_06967, RHTO_06972, RHTO_06973, RHTO_06980, RHTO_06981, RHTO_06988, RHTO_07000, RHTO_07019, RHTO_07024,
RHTO_07088, RHTO_07099, RHTO_07108, RHTO_07121, RHTO_07125, RHTO_07146, RHTO_07157, RHTO_07177, RHTO_07196, RHTO_07238, RHTO_07308, RHTO_07348, RHTO_07436, RHTO_07443, RHTO_07535, RHTO_07601, RHTO_07626, RHTO_07676, RHTO_07696, RHTO_07748, RHTO_07756, RHTO_07772, RHTO_07826, RHTO_07831, RHTO_07868,
RHTO_07886, RHTO_07906, RHTO_07924, RHTO_07925, RHTO_07970, RHTO_07988, RHTO_07998, RHTO_08013, RHTO_08022, RHTO_08029, RHTO_08102, RHTO_08106, RHTO_08150, RHTO_08151, RHTO_08158, RHTO_00624, RHTO_00632, RHTO_00637, RHTO_00659, RHTO_00666, RHTO_00668, RHTO_00715, RHTO_00758, RHTO_00759, RHTO_00761,
RHTO_00769, RHTO_00781, RHTO_00800, RHTO_00839, RHTO_00850, RHTO_00854, RHTO_00856, RHTO_00894, RHTO_00994, RHTO_01016, RHTO_01017, RHTO_01057, RHTO_01093, RHTO_01122, RHTO_01136, RHTO_01157, RHTO_01167, RHTO_01173, RHTO_01176, RHTO_01179, RHTO_01181, RHTO_01202, RHTO_01240, RHTO_01243, RHTO_01267,
RHTO_01303, RHTO_01304, RHTO_01321, RHTO_01392, RHTO_01402, RHTO_01423, RHTO_01480, RHTO_01518, RHTO_01562, RHTO_01572, RHTO_01578, RHTO_01759, RHTO_01771, RHTO_01782, RHTO_01805, RHTO_01815, RHTO_01849, RHTO_01900, RHTO_01933, RHTO_02029, RHTO_02036, RHTO_02050, RHTO_02064, RHTO_02067, RHTO_02079,
RHTO_02103, RHTO_02113, RHTO_02116, RHTO_02118, RHTO_02144, RHTO_02150, RHTO_02161, RHTO_02205, RHTO_02211, RHTO_02221, RHTO_02230, RHTO_02232, RHTO_02286, RHTO_02290, RHTO_02292, RHTO_02296, RHTO_02305, RHTO_02309, RHTO_02373, RHTO_02389, RHTO_02403, RHTO_02404, RHTO_02430, RHTO_02453, RHTO_02455,
RHTO_02468, RHTO_02519, RHTO_02569, RHTO_02586, RHTO_02619, RHTO_02659, RHTO_03332, RHTO_03426, RHTO_03435, RHTO_03437, RHTO_03438, RHTO_03490, RHTO_03495, RHTO_03537, RHTO_03551, RHTO_03558, RHTO_03562, RHTO_03579, RHTO_03585, RHTO_03592, RHTO_03600, RHTO_03653, RHTO_03661, RHTO_03663, RHTO_03665,
RHTO_03678, RHTO_03695, RHTO_03722, RHTO_03726, RHTO_03737, RHTO_03835, RHTO_03836, RHTO_03863, RHTO_03928, RHTO_03967, RHTO_03968, RHTO_03970, RHTO_03994, RHTO_04045, RHTO_04100, RHTO_04103, RHTO_04122, RHTO_04169, RHTO_04173, RHTO_04325, RHTO_04326, RHTO_04354, RHTO_04363, RHTO_04408, RHTO_04426,
RHTO_04480, RHTO_04481, RHTO_04487, RHTO_04501, RHTO_05126, RHTO_05130, RHTO_05141, RHTO_05147, RHTO_05197, RHTO_05200, RHTO_05209, RHTO_05219, RHTO_05246, RHTO_05266, RHTO_05273, RHTO_05285, RHTO_05286, RHTO_05290, RHTO_05297, RHTO_05308, RHTO_05345, RHTO_05346, RHTO_05348, RHTO_05354, RHTO_05355,
RHTO_05368, RHTO_05377, RHTO_05403, RHTO_05435, RHTO_05447, RHTO_05517, RHTO_05546, RHTO_05560, RHTO_05574, RHTO_05621, RHTO_05630, RHTO_05661, RHTO_05711, RHTO_05732, RHTO_05756, RHTO_05796, RHTO_05798, RHTO_05802, RHTO_05804, RHTO_05854, RHTO_05867, RHTO_05870, RHTO_05886, RHTO_05906, RHTO_05908,
RHTO_05917, RHTO_05964, RHTO_05987, RHTO_06432, RHTO_06446, RHTO_06477, RHTO_06538, RHTO_06539, RHTO_06542, RHTO_06559, RHTO_06584, RHTO_06605, RHTO_06625, RHTO_06643, RHTO_06648, RHTO_06682, RHTO_06704, RHTO_07387, RHTO_07683, RHTO_00027, RHTO_00079, RHTO_00128, RHTO_00148, RHTO_00152, RHTO_00168,
RHTO_00177, RHTO_00205, RHTO_00221, RHTO_00229, RHTO_00237, RHTO_00300, RHTO_00349, RHTO_00355, RHTO_00357, RHTO_00381, RHTO_00388, RHTO_00403, RHTO_00418, RHTO_00459, RHTO_00474, RHTO_00494, RHTO_00518, RHTO_00519, RHTO_00532, RHTO_00540, RHTO_00551, RHTO_00558, RHTO_02697, RHTO_02776, RHTO_02778,
RHTO_02788, RHTO_02839, RHTO_02877, RHTO_02881, RHTO_02885, RHTO_02911, RHTO_02989, RHTO_02988, RHTO_03004, RHTO_03043, RHTO_03053, RHTO_03085, RHTO_03126, RHTO_03144, RHTO_03154, RHTO_03161, RHTO_03166, RHTO_03189, RHTO_03202, RHTO_03226, RHTO_03248, RHTO_03292, RHTO_03297, RHTO_04588, RHTO_04607,
RHTO_04631, RHTO_04641, RHTO_04650, RHTO_04673, RHTO_04678, RHTO_04725, RHTO_04727, RHTO_04729, RHTO_04786, RHTO_04809, RHTO_04819, RHTO_04820, RHTO_04846, RHTO_04871, RHTO_04893, RHTO_04924, RHTO_04951, RHTO_05016, RHTO_05026, RHTO_05033, RHTO_05056, RHTO_05090, RHTO_05097, RHTO_06016, RHTO_06035,
RHTO_06040, RHTO_06072, RHTO_06073, RHTO_06113, RHTO_06117, RHTO_06236, RHTO_06243, RHTO_06272, RHTO_06293, RHTO_06335, RHTO_06350, RHTO_06352, RHTO_06724, RHTO_06734, RHTO_06752, RHTO_06773, RHTO_06780, RHTO_06807, RHTO_06834, RHTO_06842, RHTO_06852, RHTO_06870, RHTO_06886, RHTO_06898, RHTO_06933,
RHTO_06955, RHTO_07014, RHTO_07040, RHTO_07075, RHTO_07080, RHTO_07116, RHTO_07144, RHTO_07176, RHTO_07186, RHTO_07218, RHTO_07223, RHTO_07249, RHTO_07250, RHTO_07261, RHTO_07262, RHTO_07273, RHTO_07284, RHTO_07311, RHTO_07354, RHTO_07359, RHTO_07369, RHTO_07462, RHTO_07480, RHTO_07487, RHTO_07573,
RHTO_07587, RHTO_07594, RHTO_07618, RHTO_07620, RHTO_07661, RHTO_07690, RHTO_07691, RHTO_07717, RHTO_07750, RHTO_07757, RHTO_07773, RHTO_07783, RHTO_07812, RHTO_07842, RHTO_07844, RHTO_07853, RHTO_07870, RHTO_07904, RHTO_07911, RHTO_07954, RHTO_07985, RHTO_07997, RHTO_08097, RHTO_08129, RHTO_08138,
RHTO_08139, RHTO_00664, RHTO_00757, RHTO_00762, RHTO_00789, RHTO_00790, RHTO_00794, RHTO_00822, RHTO_00823, RHTO_00826, RHTO_00874, RHTO_00935, RHTO_00950, RHTO_00975, RHTO_00984, RHTO_00987, RHTO_01030, RHTO_01032, RHTO_01050, RHTO_01051, RHTO_01076, RHTO_01104, RHTO_01151, RHTO_01230, RHTO_01250,
RHTO_01298, RHTO_01307, RHTO_01313, RHTO_01329, RHTO_01354, RHTO_01367, RHTO_01432, RHTO_01443, RHTO_01461, RHTO_01506, RHTO_01527, RHTO_01529, RHTO_01538, RHTO_01639, RHTO_01684, RHTO_01690, RHTO_01717, RHTO_01843, RHTO_01852, RHTO_01853, RHTO_01873, RHTO_01906, RHTO_01907, RHTO_01920, RHTO_01931,
RHTO_02007, RHTO_02048, RHTO_02062, RHTO_02088, RHTO_02089, RHTO_02105, RHTO_02122, RHTO_02167, RHTO_02179, RHTO_02269, RHTO_02272, RHTO_02312, RHTO_02328, RHTO_02346, RHTO_02463, RHTO_02528, RHTO_02531, RHTO_02552, RHTO_02553, RHTO_02577, RHTO_02633, RHTO_02645, RHTO_02650, RHTO_03304, RHTO_03313,
RHTO_03348, RHTO_03357, RHTO_03385, RHTO_03404, RHTO_03432, RHTO_03473, RHTO_03482, RHTO_03489, RHTO_03586, RHTO_03596, RHTO_03621, RHTO_03685, RHTO_03731, RHTO_03733, RHTO_03739, RHTO_03742, RHTO_03746, RHTO_03756, RHTO_03772, RHTO_03824, RHTO_03833, RHTO_03844, RHTO_03847, RHTO_03895, RHTO_03901,
RHTO_03902, RHTO_03911, RHTO_03915, RHTO_03922, RHTO_03952, RHTO_03963, RHTO_03965, RHTO_04026, RHTO_04036, RHTO_04058, RHTO_04067, RHTO_04131, RHTO_04157, RHTO_04189, RHTO_04196, RHTO_04213, RHTO_04216, RHTO_04281, RHTO_04293, RHTO_04297, RHTO_04383, RHTO_04389, RHTO_04419, RHTO_04425, RHTO_04434,
RHTO_04495, RHTO_04513, RHTO_04535, RHTO_04540, RHTO_04549, RHTO_04563, RHTO_05128, RHTO_05129, RHTO_05159, RHTO_05162, RHTO_05194, RHTO_05245, RHTO_05280, RHTO_05312, RHTO_05385, RHTO_05471, RHTO_05549, RHTO_05597, RHTO_05605, RHTO_05628, RHTO_05663, RHTO_05679, RHTO_05684, RHTO_05777, RHTO_05814,
RHTO_05883, RHTO_05896, RHTO_05912, RHTO_05920, RHTO_05974, RHTO_05999, RHTO_06405, RHTO_06406, RHTO_06431, RHTO_06442, RHTO_06449, RHTO_06455, RHTO_06508, RHTO_06606, RHTO_06642, RHTO_06703, RHTO_00323, RHTO_00351, RHTO_00398, RHTO_00515, RHTO_03160, RHTO_03176, RHTO_03188, RHTO_04843, RHTO_06782,
RHTO_01248, RHTO_01378, RHTO_01630, RHTO_01695, RHTO_02459, RHTO_03848, RHTO_03849, RHTO_05722

MS-GF – WT vs TF mutant (indirect evidence; PMID 37537586). Strain IFO 0880. Condition: 40 g/L xylose, mid log phase (30 h). Transcription factor gene deletion. Genes positively regulated (1799):
RHTO_00006, RHTO_00008, RHTO_00012, RHTO_00031, RHTO_00033, RHTO_00042, RHTO_00078, RHTO_00116, RHTO_00119, RHTO_00125, RHTO_00136, RHTO_00162, RHTO_00164, RHTO_00170, RHTO_00171, RHTO_00183, RHTO_00189, RHTO_00191, RHTO_00200, RHTO_00216, RHTO_00217, RHTO_00230, RHTO_00231, RHTO_00239, RHTO_00241,
RHTO_00242, RHTO_00274, RHTO_00276, RHTO_00279, RHTO_00283, RHTO_00287, RHTO_00336, RHTO_00340, RHTO_00354, RHTO_00369, RHTO_00371, RHTO_00378, RHTO_00389, RHTO_00392, RHTO_00395, RHTO_00410, RHTO_00442, RHTO_00443, RHTO_00455, RHTO_00461, RHTO_00464, RHTO_00469, RHTO_00479, RHTO_00493, RHTO_00533,
RHTO_00535, RHTO_00545, RHTO_00565, RHTO_00577, RHTO_00586, RHTO_00590, RHTO_00614, RHTO_02670, RHTO_02676, RHTO_02679, RHTO_02689, RHTO_02705, RHTO_02710, RHTO_02744, RHTO_02746, RHTO_02771, RHTO_02774, RHTO_02796, RHTO_02823, RHTO_02828, RHTO_02844, RHTO_02851, RHTO_02871, RHTO_02888, RHTO_02893,
RHTO_02910, RHTO_02924, RHTO_02934, RHTO_02963, RHTO_02986, RHTO_02990, RHTO_02991, RHTO_02996, RHTO_03010, RHTO_03019, RHTO_03047, RHTO_03054, RHTO_03068, RHTO_03106, RHTO_03109, RHTO_03113, RHTO_03125, RHTO_03180, RHTO_03182, RHTO_03187, RHTO_03219, RHTO_03220, RHTO_03233, RHTO_03287, RHTO_04566,
RHTO_04568, RHTO_04570, RHTO_04574, RHTO_04583, RHTO_04589, RHTO_04590, RHTO_04592, RHTO_04593, RHTO_04610, RHTO_04613, RHTO_04624, RHTO_04626, RHTO_04629, RHTO_04635, RHTO_04656, RHTO_04671, RHTO_04696, RHTO_04703, RHTO_04709, RHTO_04721, RHTO_04740, RHTO_04741, RHTO_04769, RHTO_04785, RHTO_04799,
RHTO_04810, RHTO_04816, RHTO_04821, RHTO_04830, RHTO_04838, RHTO_04839, RHTO_04847, RHTO_04868, RHTO_04890, RHTO_04903, RHTO_04904, RHTO_04905, RHTO_04908, RHTO_04910, RHTO_04911, RHTO_04912, RHTO_04917, RHTO_04926, RHTO_04936, RHTO_04953, RHTO_04961, RHTO_04965, RHTO_04974, RHTO_05000, RHTO_05020,
RHTO_05024, RHTO_05035, RHTO_05036, RHTO_05058, RHTO_05068, RHTO_05094, RHTO_05102, RHTO_05103, RHTO_05105, RHTO_05107, RHTO_05110, RHTO_05114, RHTO_05117, RHTO_05119, RHTO_06004, RHTO_06005, RHTO_06020, RHTO_06033, RHTO_06051, RHTO_06062, RHTO_06069, RHTO_06084, RHTO_06092, RHTO_06103, RHTO_06138,
RHTO_06144, RHTO_06153, RHTO_06166, RHTO_06184, RHTO_06186, RHTO_06190, RHTO_06199, RHTO_06211, RHTO_06223, RHTO_06224, RHTO_06225, RHTO_06227, RHTO_06228, RHTO_06235, RHTO_06248, RHTO_06249, RHTO_06252, RHTO_06254, RHTO_06271, RHTO_06275, RHTO_06276, RHTO_06277, RHTO_06278, RHTO_06280, RHTO_06287,
RHTO_06306, RHTO_06309, RHTO_06311, RHTO_06321, RHTO_06338, RHTO_06340, RHTO_06342, RHTO_06359, RHTO_06380, RHTO_06386, RHTO_06716, RHTO_06717, RHTO_06721, RHTO_06727, RHTO_06748, RHTO_06769, RHTO_06784, RHTO_06796, RHTO_06798, RHTO_06811, RHTO_06815, RHTO_06816, RHTO_06867, RHTO_06882, RHTO_06900,
RHTO_06902, RHTO_06903, RHTO_06910, RHTO_06931, RHTO_06951, RHTO_06967, RHTO_06969, RHTO_06972, RHTO_06973, RHTO_06981, RHTO_06989, RHTO_06994, RHTO_07000, RHTO_07027, RHTO_07046, RHTO_07051, RHTO_07082, RHTO_07088, RHTO_07102, RHTO_07136, RHTO_07177, RHTO_07196, RHTO_07227, RHTO_07238, RHTO_07241,
RHTO_07242, RHTO_07243, RHTO_07244, RHTO_07294, RHTO_07308, RHTO_07310, RHTO_07374, RHTO_07402, RHTO_07420, RHTO_07423, RHTO_07436, RHTO_07443, RHTO_07475, RHTO_07483, RHTO_07486, RHTO_07488, RHTO_07504, RHTO_07513, RHTO_07515, RHTO_07528, RHTO_07532, RHTO_07543, RHTO_07569, RHTO_07583, RHTO_07593,
RHTO_07596, RHTO_07625, RHTO_07626, RHTO_07640, RHTO_07676, RHTO_07689, RHTO_07694, RHTO_07695, RHTO_07696, RHTO_07708, RHTO_07724, RHTO_07729, RHTO_07731, RHTO_07734, RHTO_07736, RHTO_07748, RHTO_07756, RHTO_07772, RHTO_07777, RHTO_07779, RHTO_07794, RHTO_07819, RHTO_07826, RHTO_07828, RHTO_07843,
RHTO_07856, RHTO_07868, RHTO_07880, RHTO_07886, RHTO_07895, RHTO_07903, RHTO_07907, RHTO_07914, RHTO_07926, RHTO_07936, RHTO_07988, RHTO_07993, RHTO_07994, RHTO_08013, RHTO_08018, RHTO_08019, RHTO_08022, RHTO_08023, RHTO_08033, RHTO_08037, RHTO_08068, RHTO_08074, RHTO_08083, RHTO_08087, RHTO_08105,
RHTO_08119, RHTO_08121, RHTO_08124, RHTO_08148, RHTO_08150, RHTO_08151, RHTO_00632, RHTO_00646, RHTO_00661, RHTO_00694, RHTO_00707, RHTO_00710, RHTO_00711, RHTO_00735, RHTO_00755, RHTO_00758, RHTO_00759, RHTO_00769, RHTO_00773, RHTO_00792, RHTO_00800, RHTO_00815, RHTO_00816, RHTO_00839, RHTO_00849,
RHTO_00850, RHTO_00854, RHTO_00856, RHTO_00861, RHTO_00875, RHTO_00880, RHTO_00890, RHTO_00893, RHTO_00898, RHTO_00907, RHTO_00974, RHTO_00977, RHTO_00979, RHTO_01002, RHTO_01016, RHTO_01017, RHTO_01039, RHTO_01057, RHTO_01063, RHTO_01066, RHTO_01072, RHTO_01101, RHTO_01114, RHTO_01122, RHTO_01157,
RHTO_01160, RHTO_01167, RHTO_01173, RHTO_01195, RHTO_01202, RHTO_01238, RHTO_01240, RHTO_01261, RHTO_01262, RHTO_01267, RHTO_01303, RHTO_01304, RHTO_01309, RHTO_01315, RHTO_01320, RHTO_01337, RHTO_01338, RHTO_01364, RHTO_01385, RHTO_01390, RHTO_01391, RHTO_01395, RHTO_01418, RHTO_01434, RHTO_01465,
RHTO_01466, RHTO_01468, RHTO_01490, RHTO_01494, RHTO_01523, RHTO_01539, RHTO_01574, RHTO_01578, RHTO_01583, RHTO_01591, RHTO_01597, RHTO_01608, RHTO_01619, RHTO_01640, RHTO_01678, RHTO_01687, RHTO_01698, RHTO_01739, RHTO_01749, RHTO_01754, RHTO_01759, RHTO_01768, RHTO_01770, RHTO_01776, RHTO_01782,
RHTO_01786, RHTO_01790, RHTO_01801, RHTO_01805, RHTO_01827, RHTO_01836, RHTO_01844, RHTO_01860, RHTO_01884, RHTO_01914, RHTO_01915, RHTO_01921, RHTO_01933, RHTO_01949, RHTO_01961, RHTO_02003, RHTO_02009, RHTO_02015, RHTO_02029, RHTO_02032, RHTO_02036, RHTO_02064, RHTO_02067, RHTO_02070, RHTO_02071,
RHTO_02079, RHTO_02103, RHTO_02110, RHTO_02113, RHTO_02115, RHTO_02116, RHTO_02123, RHTO_02144, RHTO_02145, RHTO_02150, RHTO_02175, RHTO_02183, RHTO_02194, RHTO_02203, RHTO_02211, RHTO_02232, RHTO_02257, RHTO_02286, RHTO_02290, RHTO_02291, RHTO_02292, RHTO_02296, RHTO_02297, RHTO_02303, RHTO_02304,
RHTO_02305, RHTO_02322, RHTO_02333, RHTO_02341, RHTO_02352, RHTO_02356, RHTO_02371, RHTO_02373, RHTO_02385, RHTO_02402, RHTO_02403, RHTO_02425, RHTO_02430, RHTO_02433, RHTO_02438, RHTO_02442, RHTO_02453, RHTO_02455, RHTO_02468, RHTO_02483, RHTO_02506, RHTO_02508, RHTO_02512, RHTO_02515, RHTO_02517,
RHTO_02525, RHTO_02550, RHTO_02551, RHTO_02564, RHTO_02569, RHTO_02570, RHTO_02580, RHTO_02586, RHTO_02592, RHTO_02597, RHTO_02602, RHTO_02614, RHTO_02627, RHTO_02644, RHTO_02661, RHTO_03315, RHTO_03317, RHTO_03331, RHTO_03335, RHTO_03380, RHTO_03381, RHTO_03390, RHTO_03426, RHTO_03435, RHTO_03438,
RHTO_03458, RHTO_03467, RHTO_03470, RHTO_03472, RHTO_03474, RHTO_03479, RHTO_03483, RHTO_03490, RHTO_03495, RHTO_03521, RHTO_03536, RHTO_03537, RHTO_03558, RHTO_03562, RHTO_03579, RHTO_03585, RHTO_03597, RHTO_03600, RHTO_03604, RHTO_03606, RHTO_03612, RHTO_03618, RHTO_03622, RHTO_03626, RHTO_03637,
RHTO_03638, RHTO_03643, RHTO_03650, RHTO_03653, RHTO_03654, RHTO_03660, RHTO_03663, RHTO_03665, RHTO_03666, RHTO_03678, RHTO_03695, RHTO_03696, RHTO_03699, RHTO_03713, RHTO_03722, RHTO_03737, RHTO_03740, RHTO_03752, RHTO_03762, RHTO_03763, RHTO_03767, RHTO_03769, RHTO_03771, RHTO_03800, RHTO_03826,
RHTO_03835, RHTO_03860, RHTO_03869, RHTO_03886, RHTO_03896, RHTO_03897, RHTO_03914, RHTO_03923, RHTO_03928, RHTO_03954, RHTO_03967, RHTO_03968, RHTO_03970, RHTO_03978, RHTO_03988, RHTO_03994, RHTO_04001, RHTO_04004, RHTO_04018, RHTO_04032, RHTO_04042, RHTO_04045, RHTO_04054, RHTO_04056, RHTO_04061,
RHTO_04070, RHTO_04084, RHTO_04091, RHTO_04098, RHTO_04100, RHTO_04103, RHTO_04114, RHTO_04125, RHTO_04129, RHTO_04147, RHTO_04152, RHTO_04169, RHTO_04173, RHTO_04174, RHTO_04175, RHTO_04179, RHTO_04206, RHTO_04212, RHTO_04218, RHTO_04230, RHTO_04247, RHTO_04249, RHTO_04260, RHTO_04263, RHTO_04273,
RHTO_04275, RHTO_04276, RHTO_04282, RHTO_04283, RHTO_04292, RHTO_04305, RHTO_04318, RHTO_04325, RHTO_04326, RHTO_04346, RHTO_04349, RHTO_04363, RHTO_04367, RHTO_04391, RHTO_04408, RHTO_04410, RHTO_04421, RHTO_04426, RHTO_04427, RHTO_04436, RHTO_04441, RHTO_04450, RHTO_04456, RHTO_04461, RHTO_04466,
RHTO_04480, RHTO_04489, RHTO_04491, RHTO_04497, RHTO_04501, RHTO_04516, RHTO_04518, RHTO_04521, RHTO_04528, RHTO_04532, RHTO_04533, RHTO_04548, RHTO_05126, RHTO_05130, RHTO_05134, RHTO_05138, RHTO_05140, RHTO_05141, RHTO_05147, RHTO_05149, RHTO_05187, RHTO_05201, RHTO_05209, RHTO_05221, RHTO_05241,
RHTO_05244, RHTO_05251, RHTO_05266, RHTO_05268, RHTO_05273, RHTO_05278, RHTO_05282, RHTO_05283, RHTO_05285, RHTO_05289, RHTO_05290, RHTO_05296, RHTO_05311, RHTO_05318, RHTO_05338, RHTO_05344, RHTO_05345, RHTO_05346, RHTO_05348, RHTO_05350, RHTO_05355, RHTO_05361, RHTO_05368, RHTO_05377, RHTO_05379,
RHTO_05382, RHTO_05390, RHTO_05435, RHTO_05447, RHTO_05460, RHTO_05461, RHTO_05484, RHTO_05491, RHTO_05496, RHTO_05506, RHTO_05514, RHTO_05517, RHTO_05528, RHTO_05541, RHTO_05556, RHTO_05567, RHTO_05569, RHTO_05573, RHTO_05574, RHTO_05579, RHTO_05583, RHTO_05594, RHTO_05596, RHTO_05607, RHTO_05613,
RHTO_05617, RHTO_05621, RHTO_05623, RHTO_05627, RHTO_05630, RHTO_05632, RHTO_05652, RHTO_05661, RHTO_05673, RHTO_05697, RHTO_05708, RHTO_05710, RHTO_05711, RHTO_05726, RHTO_05727, RHTO_05737, RHTO_05740, RHTO_05742, RHTO_05745, RHTO_05749, RHTO_05756, RHTO_05794, RHTO_05802, RHTO_05804, RHTO_05817,
RHTO_05841, RHTO_05854, RHTO_05862, RHTO_05867, RHTO_05876, RHTO_05884, RHTO_05885, RHTO_05886, RHTO_05888, RHTO_05889, RHTO_05905, RHTO_05906, RHTO_05908, RHTO_05917, RHTO_05918, RHTO_05926, RHTO_05941, RHTO_05943, RHTO_05944, RHTO_05954, RHTO_05956, RHTO_05962, RHTO_05964, RHTO_05967, RHTO_05998,
RHTO_06393, RHTO_06410, RHTO_06424, RHTO_06452, RHTO_06458, RHTO_06468, RHTO_06477, RHTO_06478, RHTO_06489, RHTO_06499, RHTO_06514, RHTO_06528, RHTO_06536, RHTO_06539, RHTO_06545, RHTO_06550, RHTO_06552, RHTO_06557, RHTO_06559, RHTO_06584, RHTO_06595, RHTO_06600, RHTO_06619, RHTO_06625, RHTO_06626,
RHTO_06639, RHTO_06643, RHTO_06663, RHTO_06682, RHTO_06683, RHTO_06692, RHTO_06693, RHTO_06700, RHTO_06704, RHTO_07387, RHTO_07683, RHTO_08169, RHTO_00007, RHTO_00024, RHTO_00027, RHTO_00056, RHTO_00066, RHTO_00076, RHTO_00079, RHTO_00084, RHTO_00086, RHTO_00098, RHTO_00100, RHTO_00111, RHTO_00112,
RHTO_00143, RHTO_00152, RHTO_00155, RHTO_00167, RHTO_00168, RHTO_00175, RHTO_00176, RHTO_00177, RHTO_00186, RHTO_00192, RHTO_00202, RHTO_00205, RHTO_00208, RHTO_00210, RHTO_00225, RHTO_00229, RHTO_00236, RHTO_00237, RHTO_00244, RHTO_00249, RHTO_00253, RHTO_00255, RHTO_00266, RHTO_00284, RHTO_00294,
RHTO_00300, RHTO_00301, RHTO_00306, RHTO_00312, RHTO_00321, RHTO_00327, RHTO_00330, RHTO_00337, RHTO_00349, RHTO_00355, RHTO_00357, RHTO_00373, RHTO_00383, RHTO_00384, RHTO_00385, RHTO_00397, RHTO_00404, RHTO_00408, RHTO_00413, RHTO_00418, RHTO_00425, RHTO_00445, RHTO_00450, RHTO_00462, RHTO_00463,
RHTO_00470, RHTO_00474, RHTO_00476, RHTO_00487, RHTO_00494, RHTO_00496, RHTO_00519, RHTO_00521, RHTO_00522, RHTO_00531, RHTO_00542, RHTO_00551, RHTO_00558, RHTO_00564, RHTO_00566, RHTO_00574, RHTO_00588, RHTO_00592, RHTO_00609, RHTO_00615, RHTO_02675, RHTO_02697, RHTO_02698, RHTO_02712, RHTO_02721,
RHTO_02731, RHTO_02745, RHTO_02749, RHTO_02755, RHTO_02778, RHTO_02788, RHTO_02789, RHTO_02816, RHTO_02818, RHTO_02848, RHTO_02877, RHTO_02880, RHTO_02881, RHTO_02885, RHTO_02899, RHTO_02900, RHTO_02909, RHTO_02911, RHTO_02927, RHTO_02946, RHTO_02958, RHTO_02968, RHTO_02969, RHTO_02971, RHTO_02974,
RHTO_02980, RHTO_02989, RHTO_02988, RHTO_03020, RHTO_03031, RHTO_03032, RHTO_03035, RHTO_03036, RHTO_03038, RHTO_03043, RHTO_03052, RHTO_03053, RHTO_03058, RHTO_03059, RHTO_03066, RHTO_03072, RHTO_03075, RHTO_03082, RHTO_03083, RHTO_03086, RHTO_03093, RHTO_03098, RHTO_03105, RHTO_03121, RHTO_03126,
RHTO_03139, RHTO_03144, RHTO_03154, RHTO_03161, RHTO_03189, RHTO_03193, RHTO_03206, RHTO_03242, RHTO_03246, RHTO_03248, RHTO_03276, RHTO_03291, RHTO_03297, RHTO_04579, RHTO_04608, RHTO_04615, RHTO_04641, RHTO_04650, RHTO_04655, RHTO_04662, RHTO_04669, RHTO_04673, RHTO_04678, RHTO_04681, RHTO_04707,
RHTO_04708, RHTO_04724, RHTO_04742, RHTO_04754, RHTO_04775, RHTO_04779, RHTO_04781, RHTO_04786, RHTO_04809, RHTO_04819, RHTO_04820, RHTO_04831, RHTO_04835, RHTO_04841, RHTO_04870, RHTO_04871, RHTO_04893, RHTO_04894, RHTO_04915, RHTO_04916, RHTO_04939, RHTO_04940, RHTO_04952, RHTO_04955, RHTO_04956,
RHTO_04957, RHTO_04959, RHTO_04968, RHTO_04976, RHTO_04980, RHTO_04982, RHTO_05011, RHTO_05016, RHTO_05022, RHTO_05025, RHTO_05026, RHTO_05041, RHTO_05042, RHTO_05052, RHTO_05075, RHTO_05077, RHTO_05097, RHTO_05100, RHTO_05106, RHTO_05111, RHTO_05113, RHTO_06010, RHTO_06014, RHTO_06016, RHTO_06018,
RHTO_06022, RHTO_06041, RHTO_06048, RHTO_06057, RHTO_06058, RHTO_06063, RHTO_06074, RHTO_06079, RHTO_06080, RHTO_06085, RHTO_06095, RHTO_06101, RHTO_06111, RHTO_06113, RHTO_06117, RHTO_06123, RHTO_06135, RHTO_06149, RHTO_06168, RHTO_06171, RHTO_06204, RHTO_06215, RHTO_06236, RHTO_06239, RHTO_06241,
RHTO_06257, RHTO_06263, RHTO_06270, RHTO_06272, RHTO_06273, RHTO_06290, RHTO_06319, RHTO_06331, RHTO_06333, RHTO_06335, RHTO_06336, RHTO_06344, RHTO_06350, RHTO_06352, RHTO_06360, RHTO_06376, RHTO_06377, RHTO_06383, RHTO_06713, RHTO_06724, RHTO_06738, RHTO_06757, RHTO_06762, RHTO_06772, RHTO_06773,
RHTO_06780, RHTO_06793, RHTO_06804, RHTO_06817, RHTO_06820, RHTO_06821, RHTO_06826, RHTO_06828, RHTO_06834, RHTO_06835, RHTO_06838, RHTO_06843, RHTO_06852, RHTO_06853, RHTO_06870, RHTO_06879, RHTO_06884, RHTO_06886, RHTO_06898, RHTO_06913, RHTO_06917, RHTO_06919, RHTO_06921, RHTO_06925, RHTO_06926,
RHTO_06930, RHTO_06933, RHTO_06946, RHTO_06948, RHTO_06955, RHTO_06958, RHTO_06960, RHTO_06961, RHTO_06962, RHTO_06965, RHTO_06970, RHTO_06979, RHTO_06992, RHTO_07003, RHTO_07012, RHTO_07017, RHTO_07033, RHTO_07040, RHTO_07044, RHTO_07054, RHTO_07075, RHTO_07080, RHTO_07081, RHTO_07103, RHTO_07106,
RHTO_07117, RHTO_07118, RHTO_07127, RHTO_07138, RHTO_07151, RHTO_07160, RHTO_07164, RHTO_07186, RHTO_07207, RHTO_07218, RHTO_07226, RHTO_07245, RHTO_07249, RHTO_07265, RHTO_07268, RHTO_07284, RHTO_07285, RHTO_07297, RHTO_07303, RHTO_07304, RHTO_07311, RHTO_07323, RHTO_07353, RHTO_07355, RHTO_07360,
RHTO_07369, RHTO_07371, RHTO_07378, RHTO_07413, RHTO_07414, RHTO_07417, RHTO_07427, RHTO_07449, RHTO_07462, RHTO_07476, RHTO_07480, RHTO_07507, RHTO_07523, RHTO_07539, RHTO_07550, RHTO_07560, RHTO_07566, RHTO_07573, RHTO_07588, RHTO_07594, RHTO_07599, RHTO_07607, RHTO_07620, RHTO_07628, RHTO_07634,
RHTO_07648, RHTO_07649, RHTO_07650, RHTO_07661, RHTO_07665, RHTO_07677, RHTO_07686, RHTO_07690, RHTO_07703, RHTO_07719, RHTO_07722, RHTO_07745, RHTO_07747, RHTO_07750, RHTO_07761, RHTO_07764, RHTO_07771, RHTO_07773, RHTO_07775, RHTO_07799, RHTO_07803, RHTO_07807, RHTO_07812, RHTO_07813, RHTO_07832,

Systematic name: RHTO_01628
Product: C6 transcription factor
